MNXR161438: Phospholipid: diacylglycerol acyltransferase (16:1(9Z)/14:0/18:2(9Z,12Z))

Reaction: 1,2-Diacyl-sn-glycerol(16:1(9Z)/14:0) (MNXM1091519) + Phosphatidylcholine(16:1(9Z)/18:2(9Z,12Z)) (MNXM1093737) = 1-16:1(9Z)-2-lysophosphatidylcholine (MNXM1091650) + Triacylglycerol (16:1(9Z)/14:0/18:2(9Z,12Z)) (MNXM1094188)
Not balanced or not checked.
Compounds:
- 1,2-Diacyl-sn-glycerol(16:1(9Z)/14:0) (MNXM1091519; biggM:12dgr1619Z140)
- Phosphatidylcholine(16:1(9Z)/18:2(9Z,12Z)) (MNXM1093737; biggM:pc1619Z182n6)
- 1-16:1(9Z)-2-lysophosphatidylcholine (MNXM1091650; biggM:1agpc161)
- Triacylglycerol (16:1(9Z)/14:0/18:2(9Z,12Z)) (MNXM1094188; biggM:tag1619Z140182n6)

The same reaction in each source database:
- BiGG PLDAGAT_HDE_MYRS_LNA_PC_3_c (Phospholipid: diacylglycerol acyltransferase (16:1(9Z)/14:0/18:2(9Z,12Z))): 1-16:1(9Z)-2-lysophosphatidylcholine + Triacylglycerol (16:1(9Z)/14:0/18:2(9Z,12Z)) = 1,2-Diacyl-sn-glycerol(16:1(9Z)/14:0) + Phosphatidylcholine(16:1(9Z)/18:2(9Z,12Z))
